# HSD17B3, hydroxysteroid (17-beta) dehydrogenase 3 (Macaca mulatta)

Lipid-related gene in the LIPID MAPS Proteome Database (LMP014234). Gene ID 709843. UniProt F7HLK5.

Alternate names: testosterone 17-beta-dehydrogenase 3;
Map Location: chromosome:15
Similarity: Belongs to the short-chain dehydrogenases/reductases (SDR) family.
KEGG pathways: Metabolic pathways; Steroid hormone biosynthesis
GO function: oxidoreductase activity (IEA)
Domains: Glucose/ribitol dehydrogenase; NAD(P)-binding domain; Short-chain dehydrogenase/reductase SDR; Short-chain dehydrogenase/reductase, conserved site